MNXR163226: reaction in the MetaNetX namespace

Reaction: Tetradecanoyl-ACP + UDP-N-acetyl-alpha-D-glucosamine = UDP-3-O-(3-hydroxytetradecanoyl)-N-acetylglucosamine + acyl carrier protein
Not balanced or not checked.
Compounds:
- Tetradecanoyl-ACP (MNXM1094278; biggM:tetacp)
- UDP-N-acetyl-alpha-D-glucosamine (MNXM1104529; chebi:57705), C17H25N3O17P2, charge -2, SMILES CC(=O)N[C@H]1[C@@H](OP(=O)([O-])OP(=O)([O-])OC[C@H]2O[C@@H](N3C=CC(=O)NC3=O)[C@H](O)[C@@H]2O)O[C@H](CO)[C@@H](O)[C@@H]1O
- UDP-3-O-(3-hydroxytetradecanoyl)-N-acetylglucosamine (MNXM1107760; biggM:u3aga), C31H51N3O19P2, charge -2, SMILES CCCCCCCCCCCC(O)CC(=O)OC1C(O)C(CO)OC(OP(=O)([O-])OP(=O)([O-])OCC2OC(N3C=CC(=O)NC3=O)C(O)C2O)C1NC(C)=O
- acyl carrier protein (named as in the source reaction)

The same reaction in each source database:
- BiGG UNGSA1: Acyl carrier protein + UDP-3-O-(3-hydroxytetradecanoyl)-N-acetylglucosamine = UDP-N-acetyl-D-glucosamine + Tetradecanoyl-ACP
